EC 2.4.1.10: levansucrase (BRENDA) (part 6 of 8)
Reaction: Sucrose + [6)-beta-D-fructofuranosyl-(2->]n alpha-D-glucopyranoside = D-glucose + [6)-beta-D-fructofuranosyl-(2->]n+1 alpha-D-glucopyranoside

Protein in Bacillus velezensis: studied in [Li 2015b]; isolated from soil of beet gardens [Wu 2015]
Natural substrates and products in Bacillus velezensis: sucrose + alpha-D-glucosyl-(1->2)-[(2->6)-alpha-D-fructosyl]n -> D-glucose + alpha-D-glucosyl-(1->2)-[(2->6)-alpha-D-fructosyl]n+1 [Li 2015b]
Substrates and products in Bacillus velezensis: sucrose + lactose -> D-glucose + lactosylfructoside (method optimization for lactosylfructoside biosynthesis, overview. Equal concentration of the two substrates showed a better performance than the other concentration ratios; product: lactosylfructoside is a functional oligosaccharide consisting of D-glucose, D-galactose, and D-fructose. Purification of the trisaccharide from the product using a HPLC system and confirmation by NMR spectroscopy) [Wu 2015]
Metals and ions in Bacillus velezensis: Ca2+ (activates both transfructosylation and hydrolytic activities) [Li 2015b]; Mg2+ (activates both transfructosylation and hydrolytic activities) [Li 2015b]
Inhibitors (-) in Bacillus velezensis: Cu2+ (inhibits transfructosylation and hydrolytic activities) [Li 2015b]; Fe2+ (inhibits transfructosylation and hydrolytic activities) [Li 2015b]; Mn2+ (inhibits only the hydrolytic activity) [Li 2015b]; N-bromosuccinimide [Li 2015b]; Ni2+ (inhibits transfructosylation and hydrolytic activities) [Li 2015b]; phenylmethanesulfonyl fluoride [Li 2015b]; Zn2+ (inhibits transfructosylation and hydrolytic activities) [Li 2015b]
KM in Bacillus velezensis: Michaelis-Menten kinetics [Li 2015b]; 117.2 mM for sucrose (pH 6.5, 40°C) [Li 2015b]
Specific activity in Bacillus velezensis: 135.4 µmol/min/mg (purified enzyme, pH 6.5, 40°C) [Li 2015b]
Localisation in Bacillus velezensis: intracellular [Li 2015b, Wu 2015]
Subunits in Bacillus velezensis: monomer (1 * 60000, intracellular enzyme, SDS-PAGE) [Li 2015b]
Molecular weight in Bacillus velezensis: 60000 Da (gel filtration) [Li 2015b]
pH optimum in Bacillus velezensis: 6.5 (transfructosylation and hydrolytic activity) [Li 2015b]; 6.5 [Wu 2015]
pH range in Bacillus velezensis: 5.5-8 (activity range, profile overview) [Wu 2015]
Temperature optimum in Bacillus velezensis: 40 °C (transfructosylation activity) [Li 2015b]; 45 °C (hydrolytic activity) [Li 2015b]; 37 °C [Wu 2015]
Temperature range in Bacillus velezensis: 25-50 °C (activity range, profile overview) [Wu 2015]
Purification in Bacillus velezensis: native intracellular enzyme 11.8fold by ammonium sulfate fractionation, anion exchange chromatography, and gel filtration [Li 2015b]

Protein in Erwinia amylovora: studied in [Hettwer 1995, Visnapuu 2015, Polsinelli 2019]; lsc (Q46654) [Wuerges 2015]; A0A0M3KKU6 [Jakob 2019]
Natural substrates and products in Erwinia amylovora: sucrose + [beta-D-fructofuranosyl-(2->6)]n alpha-D-glucopyranoside -> D-glucose + [beta-D-fructofuranosyl-(2->6)]n+1 alpha-D-glucopyranoside [Jakob 2019]
Substrates and products in Erwinia amylovora: 2 sucrose -> 6-kestose + D-glucose [Visnapuu 2015]; levan synthesis, the first reaction of levan synthesis is formation of 6-kestose from two molecules of sucrose, one acting as a fructosyl donor and the other as an acceptor. 6-Kestose is further extended through numerous transfructosylation reactions [Visnapuu 2015]; sucrose + sucrose -> D-glucose + 6-kestose + 6-nystose + 6,6,6-kestopentaose + levanbiose + levantriose + ? [Polsinelli 2019]
KM in Erwinia amylovora: 33.6 mM for sucrose (at pH 6.5 and 37°C) [Polsinelli 2019]
kcat in Erwinia amylovora: 502.7 s-1 for sucrose (at pH 6.5 and 37°C) [Polsinelli 2019]
kcat/KM in Erwinia amylovora: 897 mM-1 s-1 for sucrose (at pH 6.5 and 37°C) [Polsinelli 2019]
Function in Erwinia amylovora: evolution (the enzyme shows the five-bladed beta-propeller typical of glycoside hydrolase families 32 and 68 members) [Wuerges 2015]; enzyme structure comparisons, overview [Wuerges 2015]; physiological function (levan is produced by a single enzyme, levansucrase. Levan is required for the formation of a protective biofilm and represents one of several virulence factors of the bacterium) [Wuerges 2015]; physiological function (in addition to fructooligosaccharides, levansucrases produce polymeric levan, degree of polymerization of which can be very high) [Visnapuu 2015]
Localisation in Erwinia amylovora: extracellular [Visnapuu 2015]
Subunits in Erwinia amylovora: enzyme structure comparisons, overview. The enzyme shows the five-bladed beta-propeller typical of glycoside hydrolase families 32 and 68 members [Wuerges 2015]; x * 46520, calculated from amino acid sequence [Polsinelli 2019]
Molecular weight in Erwinia amylovora: amino acid N-terminal sequence alignment [Hettwer 1995]
pH optimum in Erwinia amylovora: 6.5 [Polsinelli 2019]
Temperature optimum in Erwinia amylovora: 37 °C [Polsinelli 2019]
Crystal structure in Erwinia amylovora: hanging drop vapour diffusion method, mixing of 0.001 ml of 25 mg/ml protein solution containing 25 mM Tris-HCl, pH 7.5, 150 mM NaCl, with 0.001 ml of crystallisation reagent containing 35% PEG 2000 MME, 0.1 M KSCN, X-ray diffraction structure determination and analysis at 2.77 A resolution, molecular replacement using Gluconacetobacter diazotrophicus levansucrase LsdA, PDB ID 1W18, as a search model, enzyme structure comparisons, overview [Wuerges 2015]
Cloning in Erwinia amylovora: recobinant expression of N-terminally His6- and GST-tagged enzyme in Escherichia coli [Wuerges 2015]
Names used in Erwinia amylovora: Lsc [Wuerges 2015, Polsinelli 2019]; SacB [Wuerges 2015]; T1-LS [Jakob 2019]

Protein in Limosilactobacillus panis: The amino acid sequence of Lactobacillus panis levansucrase shows highest similarity to the characterized levansucrases of Lactobacillus sanfranciscensis (67%) and Lactobacillus reuteri (70%); TMW1.648 (isogenic to strain DSM 6035), expression in Escherichia coli [Waldherr 2008]; studied in [Visnapuu 2015]
Natural substrates and products in Limosilactobacillus panis: sucrose + (2,6-beta-D-fructosyl)n -> D-glucose + (2,6-beta-D-fructosyl)n+1 [Waldherr 2008]
Substrates and products in Limosilactobacillus panis: sucrose + lactose -> D-glucose + beta-D-fructofuranosyl-beta-D-galactopyranosyl-(1-4)-beta-D-glucopyranoside [Waldherr 2008]; sucrose + maltose -> ? [Waldherr 2008]; sucrose + raffinose -> melibiose + ? [Waldherr 2008]; sucrose + sucrose -> ? (product concentrations of fructose, kestose or fructan depend on the concentration of sucrose, pH and temperatur) [Waldherr 2008]; sucrose + sucrose -> kestose + D-glucose (high concentration of sucrose) [Waldherr 2008]; 2 sucrose -> 6-kestose + D-glucose [Visnapuu 2015]; levan synthesis, the first reaction of levan synthesis is formation of 6-kestose from two molecules of sucrose, one acting as a fructosyl donor and the other as an acceptor. 6-Kestose is further extended through numerous transfructosylation reactions [Visnapuu 2015]
Metals and ions in Limosilactobacillus panis: Ca2+ (Mg2+, Zn2+, Mn2+, Fe2+ have no effect) [Waldherr 2008]
Inhibitors (-) in Limosilactobacillus panis: EDTA (incubation with EDTA blocks enzyme activity completely) [Waldherr 2008]
KM in Limosilactobacillus panis: 22.5 mM for sucrose [Waldherr 2008]
Function in Limosilactobacillus panis: physiological function (in addition to fructooligosaccharides, levansucrases produce polymeric levan, degree of polymerization of which can be very high) [Visnapuu 2015]
Localisation in Limosilactobacillus panis: extracellular [Visnapuu 2015]
pH optimum in Limosilactobacillus panis: 4-4.6 (45°C, optimal enzymatic activity is observed in this range, the influence of the buffering substance is not signifcant) [Waldherr 2008]
pH range in Limosilactobacillus panis: 3-7.5 (50% of the maximal activity are detected at pH 3 and pH 5.5, residual activity is measured at pH 7.5) [Waldherr 2008]
Temperature optimum in Limosilactobacillus panis: 45-50 °C (sodium acetate pH 4.1 containing 5 mM CaCl2) [Waldherr 2008]
Temperature range in Limosilactobacillus panis: 40 °C (50% activity is reached at 40°C) [Waldherr 2008]; 50 °C (above 50°C a sharp loss of activity is observed) [Waldherr 2008]; 60 °C (at 60°C practically no activity is detectable) [Waldherr 2008]
Cloning in Limosilactobacillus panis: Escherichia coli strain DH5alpha is used for cloning procedures using a pET3a plasmid and Escherichia coli strain JM109 is used for heterologous protein expression [Waldherr 2008]
Purification in Limosilactobacillus panis: HisTrap purification [Waldherr 2008]
Names used in Limosilactobacillus panis: FTF [Waldherr 2008]

Protein in Actinomyces naeslundii: gene ftf [Bergeron 2001]
Natural substrates and products in Actinomyces naeslundii: sucrose + (2,6-beta-D-fructosyl)n -> glucose + (2,6-beta-D-fructosyl)n+1 (enzyme is probably involved in initiation and progression of dental caries and periodontal diseases) [Bergeron 2001]; sucrose + (2,6-beta-D-fructosyl)n -> alpha-D-glucose + (2,6-beta-D-fructosyl)n+1 (capacity to produce extracellular homopolysaccharides of fructose, modulation of the composition of the biofilms that form on teeth) [Bergeron 2001]
Substrates and products in Actinomyces naeslundii: inulin + H2O -> ? [Bergeron 2001]; sucrose + (2,6-beta-D-fructosyl)n -> glucose + (2,6-beta-D-fructosyl)n+1 (reverse reaction is probably catalyzed by a different levanase) [Bergeron 2001]; sucrose + (2,6-beta-D-fructosyl)n -> alpha-D-glucose + (2,6-beta-D-fructosyl)n+1 [Bergeron 2001]
Specific activity in Actinomyces naeslundii: 0.1217 µmol/min/mg (sucrose, in culture supernatants) [Bergeron 2001]; 0.13 µmol/min/mg (glucose, in culture supernatants) [Bergeron 2001]; 2.562 µmol/min/mg (glucose, in wild-type strain) [Bergeron 2001]; 3.747 µmol/min/mg (sucrose, in wild-type strain) [Bergeron 2001]
Localisation in Actinomyces naeslundii: cell associated [Bergeron 2001]; extracellular [Bergeron 2001]
Source tissue in Actinomyces naeslundii: culture supernatant [Bergeron 2001]
Post-translational modification in Actinomyces naeslundii: no modification [Bergeron 2001]
Variants in Actinomyces naeslundii: allelic mutagenesis of wild-type strain, inactivation of ftf gene, no remaining levansucrase activity in the mutated strain [Bergeron 2001]; T14V (levanase-deficient mutant) [Bergeron 2001]
Subunits in Actinomyces naeslundii: x * 68000-72000 [Bergeron 2001]
Cloning in Actinomyces naeslundii: expression in Actinomyces naeslundii strain Lev1 [Bergeron 2001]; overexpression as His-tagged protein in Escherichia coli strain His-Is M15 and DH10B, partial gene ftf without the predicted signal sequence [Bergeron 2001]
Purification in Actinomyces naeslundii: recombinant His-tagged enzyme from E. coli [Bergeron 2001]; SDS-PAGE, immobilon-P membrane [Bergeron 2001]
Names used in Actinomyces naeslundii: levanase-sucrase [Bergeron 2001]; LevJ [Bergeron 2001]

Protein in Aspergillus tamarii: studied in [de Oliveira 2019]
Substrates and products in Aspergillus tamarii: sucrose -> fructooligosaccharides + D-glucose [de Oliveira 2019]; sucrose + H2O -> beta-D-fructose + alpha-D-glucose [de Oliveira 2019]
Metals and ions in Aspergillus tamarii: Mn2+ (10 mM, 102.5% residual hydrolytic activity, 0% residual transfructosylation activity) [de Oliveira 2019]; Na+ (10 mM, 100.6% residual hydrolytic activity, 118.7% residual transfructosylation activity) [de Oliveira 2019]
Inhibitors (-) in Aspergillus tamarii: Ca2+ (10 mM, 94.1% residual hydrolytic activity, 63.7% residual transfructosylation activity) [de Oliveira 2019]; Cu2+ (10 mM, 42.7% residual hydrolytic activity, 61% residual transfructosylation activity) [de Oliveira 2019]; Fe2+ (10 mM, 91.8% residual hydrolytic activity, 65.8% residual transfructosylation activity) [de Oliveira 2019]; Hg2+ (10 mM, 0.1% residual hydrolytic activity, 0% residual transfructosylation activity) [de Oliveira 2019]; K+ (10 mM, 96.9% residual hydrolytic activity, 54.1% residual transfructosylation activity) [de Oliveira 2019]; Mg2+ (10 mM, 100.1% residual hydrolytic activity, 94.2% residual transfructosylation activity) [de Oliveira 2019]; Mn2+ (10 mM, 102.5% residual hydrolytic activity, 0% residual transfructosylation activity) [de Oliveira 2019]; Zn2+ (10 mM, 73.2% residual hydrolytic activity, 38.2% residual transfructosylation activity) [de Oliveira 2019]
KM in Aspergillus tamarii: 369.7 mM for sucrose (transfructosylation reaction, pH 7.4, 50°C) [de Oliveira 2019]
kcat in Aspergillus tamarii: 0.117 s-1 for sucrose (transfructosylation reaction, pH 7.4, 50°C) [de Oliveira 2019]
pH optimum in Aspergillus tamarii: 6 (hydrolysis of sucrose) [de Oliveira 2019]; 7.4 (transfructosylation reaction) [de Oliveira 2019]
Temperature optimum in Aspergillus tamarii: 50 °C (both hyrolysis and transfructosylation reaction) [de Oliveira 2019]
pH stability in Aspergillus tamarii: 4 (24 h, 93% residual activity) [de Oliveira 2019]; 5 (24 h, 87% residual activity) [de Oliveira 2019]; 6 (24 h, 65% residual activity) [de Oliveira 2019]
Names used in Aspergillus tamarii: Ffase [de Oliveira 2019]

Protein in Pseudomonas chlororaphis subsp. aurantiaca: gene lscA, expression in Escherichia coli DH5alpha [Kang 2007]; Q93FU9 (gene lscA) [Visnapuu 2015]
Substrates and products in Pseudomonas chlororaphis subsp. aurantiaca: 2 sucrose -> 6-kestose + D-glucose [Visnapuu 2015]; levan synthesis, the first reaction of levan synthesis is formation of 6-kestose from two molecules of sucrose, one acting as a fructosyl donor and the other as an acceptor. 6-Kestose is further extended through numerous transfructosylation reactions. The enzyme cleaves raffinose and stachyose [Visnapuu 2015]
Inhibitors (-) in Pseudomonas chlororaphis subsp. aurantiaca: raffinose [Visnapuu 2015]
Ki in Pseudomonas chlororaphis subsp. aurantiaca: 80.8 mM for raffinose (inhibition of sucrose hydrolysis, pH 6.0-6.6, 60°C) [Visnapuu 2015]
KM in Pseudomonas chlororaphis subsp. aurantiaca: 24.1 mM for sucrose (sucrose hydrolysis, pH 6.0-6.6, 60°C) [Visnapuu 2015]
kcat in Pseudomonas chlororaphis subsp. aurantiaca: 7.2 s-1 for sucrose (sucrose hydrolysis, pH 6.0-6.6, 60°C) [Visnapuu 2015]
Specific activity in Pseudomonas chlororaphis subsp. aurantiaca: 171 µmol/min/mg (levansucrase-ELP[V-40], measured spectrophotometrically) [Kang 2007]; 173 µmol/min/mg (levansucrase-ELP[V-20], measured spectrophotometrically) [Kang 2007]
Function in Pseudomonas chlororaphis subsp. aurantiaca: physiological function (in addition to fructooligosaccharides, levansucrases produce polymeric levan, degree of polymerization of which can be very high) [Visnapuu 2015]
Localisation in Pseudomonas chlororaphis subsp. aurantiaca: extracellular [Visnapuu 2015]
Molecular weight in Pseudomonas chlororaphis subsp. aurantiaca: The molecular masses of levansucrase-elastin-like polypeptides [V-20] and levansucrase-elastin-like polypeptides [V-40] are determined as 56 kDa and 65 kDa, respectively. [Kang 2007]
pH optimum in Pseudomonas chlororaphis subsp. aurantiaca: 6-6.6 (sucrose hydrolysis) [Visnapuu 2015]
Temperature optimum in Pseudomonas chlororaphis subsp. aurantiaca: 20 °C (transfructosylation) [Visnapuu 2015]; 60 °C (sucrose hydrolysis) [Visnapuu 2015]
Cloning in Pseudomonas chlororaphis subsp. aurantiaca: gene lscA, expression in Escherichia coli DH5alpha [Kang 2007]
Purification in Pseudomonas chlororaphis subsp. aurantiaca: by applying elastin-like polypeptides tags for simple one-step purification based on temperature-triggered precipitation [Kang 2007]
Names used in Pseudomonas chlororaphis subsp. aurantiaca: levansucrase [Kang 2007]; LscA [Visnapuu 2015]

Protein in Erwinia tasmaniensis: lsc (B2VCC3) [Polsinelli 2019, Polsinelli 2020]
Natural substrates and products in Erwinia tasmaniensis: sucrose + [beta-D-fructofuranosyl-(2->6)]n alpha-D-glucopyranoside -> D-glucose + [beta-D-fructofuranosyl-(2->6)]n+1 alpha-D-glucopyranoside [Polsinelli 2020]
Substrates and products in Erwinia tasmaniensis: sucrose + sucrose -> D-glucose + 6-kestose + 6-nystose + 6,6,6-kestopentaose + levanbiose + levantriose + ? [Polsinelli 2019]; the enzyme also hydrolyzes sucrose to D-glucose and D-fructose [Polsinelli 2020]; sucrose + sucrose -> D-glucose + low-molecular weight levan + short-chain fructooligosaccharides (DP 3-6) [Polsinelli 2020]
KM in Erwinia tasmaniensis: 50.5 mM for sucrose (at pH 6.5 and 37°C) [Polsinelli 2019]
kcat in Erwinia tasmaniensis: 497.9 s-1 for sucrose (at pH 6.5 and 37°C) [Polsinelli 2019]
kcat/KM in Erwinia tasmaniensis: 607 mM-1 s-1 for sucrose (at pH 6.5 and 37°C) [Polsinelli 2019]
Subunits in Erwinia tasmaniensis: x * 46430, calculated from amino acid sequence [Polsinelli 2019]
pH optimum in Erwinia tasmaniensis: 6.5 [Polsinelli 2019]
pH range in Erwinia tasmaniensis: 5.5-6.5 (the best pH range for activity is between 5.5 and 6.5. Above pH 8.0 the enzyme shows an almost complete inhibition) [Polsinelli 2019]
Temperature optimum in Erwinia tasmaniensis: 37 °C [Polsinelli 2019]
Temperature range in Erwinia tasmaniensis: 37-42 °C (the highest activity is observed in the range 37-42°C) [Polsinelli 2019]
Crystal structure in Erwinia tasmaniensis: hanging drop vapor diffusion method, using 28% (v/v) glycerol, 14% (w/v) PEG4000, 2.5 mM manganese(II) chloride tetrahydrate, 2.5 mM cobalt(II) chloride hexahydrate, 2.5 mM nickel(II) chloride hexahydrate, 2.5 mM zinc acetate dihydrate [Polsinelli 2019]; in complex with levanbiose, hanging drop vapor diffusion method, using 28% (v/v) glycerol, 14% (w/v) PEG4000, 2.5 mM manganese(II) chloride tetrahydrate, 2.5 mM cobalt(II) chloride hexahydrate, 2.5 mM nickel(II) chloride hexahydrate, and 2.5 mM zinc acetate dihydrate [Polsinelli 2020]
Cloning in Erwinia tasmaniensis: expressed in Escherichia coli BL21 (DE3) Star pLysS cells [Polsinelli 2019]; expressed in Escherichia coli BL21(DE3) star pLysS cells [Polsinelli 2020]
Purification in Erwinia tasmaniensis: HisTrap column chromatography and Superdex S200 gel filtration [Polsinelli 2019]
Names used in Erwinia tasmaniensis: Lsc [Polsinelli 2019, Polsinelli 2020]

Protein in Streptococcus salivarius: ATCC 13419 [van Hijum 2006]; RSSL_00230 (J7TH23) [Hill 2019]
Natural substrates and products in Streptococcus salivarius: sucrose + [beta-D-fructofuranosyl-(2->6)]n alpha-D-glucopyranoside -> D-glucose + [beta-D-fructofuranosyl-(2->6)]n+1 alpha-D-glucopyranoside [Hill 2019]
Substrates and products in Streptococcus salivarius: the enzyme also hydrolyzes sucrose to D-glucose and D-fructose [Hill 2019]; sucrose + sucrose -> D-glucose + levan [Hill 2019]
KM in Streptococcus salivarius: 8 mM for sucrose (transfructosylating activity, at pH 6.0 and 37°C) [Hill 2019]; 9 mM for sucrose (hydrolytic activity, at pH 6.0 and 37°C) [Hill 2019]; 9 mM for sucrose (total activity, at pH 6.0 and 37°C) [Hill 2019]
kcat in Streptococcus salivarius: 19300 s-1 for sucrose (hydrolytic activity, at pH 6.0 and 37°C) [Hill 2019]; 33600 s-1 for sucrose (transfructosylating activity, at pH 6.0 and 37°C) [Hill 2019]; 55400 s-1 for sucrose (total activity, at pH 6.0 and 37°C) [Hill 2019]
kcat/KM in Streptococcus salivarius: 2256 mM-1 s-1 for sucrose (hydrolytic activity, at pH 6.0 and 37°C) [Hill 2019]; 4058 mM-1 s-1 for sucrose (transfructosylating activity, at pH 6.0 and 37°C) [Hill 2019]; 6124 mM-1 s-1 for sucrose (total activity, at pH 6.0 and 37°C) [Hill 2019]
Subunits in Streptococcus salivarius: x * 104200, calculated from amino acid sequence [Hill 2019]
Thermal stability in Streptococcus salivarius: 50 °C (the enzyme has a half-life of 20.1 min at 50°C) [Hill 2019]
Cloning in Streptococcus salivarius: expressed in Escherichia coli BL21(DE3) cells [Hill 2019]
Purification in Streptococcus salivarius: HisTrap column chromatography [Hill 2019]

Protein in Paraburkholderia graminis: BgramDRAFT_4066 (B1G3X6) [Hill 2019, Jakob 2019]
Natural substrates and products in Paraburkholderia graminis: sucrose + [beta-D-fructofuranosyl-(2->6)]n alpha-D-glucopyranoside -> D-glucose + [beta-D-fructofuranosyl-(2->6)]n+1 alpha-D-glucopyranoside [Hill 2019, Jakob 2019]
Substrates and products in Paraburkholderia graminis: the enzyme also shows hydrolytic activity with sucrose producing D-glucose and D-fructose [Hill 2019]; sucrose + sucrose -> D-glucose + levan [Hill 2019]
KM in Paraburkholderia graminis: 20 mM for sucrose (hydrolytic activity, at pH 6.0 and 37°C) [Hill 2019]; 30 mM for sucrose (total activity, at pH 6.0 and 37°C) [Hill 2019]; 479 mM for sucrose (transfructosylating activity, at pH 6.0 and 37°C) [Hill 2019]
kcat in Paraburkholderia graminis: 4700 s-1 for sucrose (transfructosylating activity, at pH 6.0 and 37°C) [Hill 2019]; 5700 s-1 for sucrose (hydrolytic activity, at pH 6.0 and 37°C) [Hill 2019]; 7200 s-1 for sucrose (total activity, at pH 6.0 and 37°C) [Hill 2019]
kcat/KM in Paraburkholderia graminis: 9.87 mM-1 s-1 for sucrose (transfructosylating activity, at pH 6.0 and 37°C) [Hill 2019]; 246 mM-1 s-1 for sucrose (total activity, at pH 6.0 and 37°C) [Hill 2019]; 289 mM-1 s-1 for sucrose (hydrolytic activity, at pH 6.0 and 37°C) [Hill 2019]
Subunits in Paraburkholderia graminis: x * 47400, calculated from amino acid sequence [Hill 2019]
Thermal stability in Paraburkholderia graminis: 50 °C (the enzyme has a half-life of 290.7 min at 50°C) [Hill 2019]
Cloning in Paraburkholderia graminis: expressed in Escherichia coli BL21(DE3) cells [Hill 2019]
Purification in Paraburkholderia graminis: HisTrap column chromatography [Hill 2019]
Names used in Paraburkholderia graminis: T2-LS [Jakob 2019]

Protein in Fructilactobacillus sanfranciscensis: levS (Q70XJ9) [Tieking 2005]; studied in [Visnapuu 2015]
Natural substrates and products in Fructilactobacillus sanfranciscensis: in Lactobacillus sanfranciscensis TMW 1.392, sucrose metabolism and formation of fructan and 1-kestose is dependent on the activity of a single enzyme, levansucrase [Tieking 2005]
Substrates and products in Fructilactobacillus sanfranciscensis: 2 sucrose -> 6-kestose + D-glucose [Visnapuu 2015]; levan synthesis, the first reaction of levan synthesis is formation of 6-kestose from two molecules of sucrose, one acting as a fructosyl donor and the other as an acceptor. 6-Kestose is further extended through numerous transfructosylation reactions [Visnapuu 2015]
Specific activity in Fructilactobacillus sanfranciscensis: 206 µmol/min/mg [Tieking 2005]
Function in Fructilactobacillus sanfranciscensis: physiological function (in addition to fructooligosaccharides, levansucrases produce polymeric levan, degree of polymerization of which can be very high) [Visnapuu 2015]
Localisation in Fructilactobacillus sanfranciscensis: extracellular [Visnapuu 2015]
Variants in Fructilactobacillus sanfranciscensis: deletion mutant, Lactobacillus sanfranciscensis TMW 1392DELTAlev, loses the ability to hydrolyze sucrose, and does not produce fructan or 1-kestose [Tieking 2005]
Subunits in Fructilactobacillus sanfranciscensis: x * 94930, calculated from nucleotide sequence [Tieking 2005]
Molecular weight in Fructilactobacillus sanfranciscensis: 94930 Da (x * 94930, calculated from nucleotide sequence) [Tieking 2005]
pH optimum in Fructilactobacillus sanfranciscensis: 5.4 [Tieking 2005]
pH range in Fructilactobacillus sanfranciscensis: 4-6.2 (pH 4.0: about 50% of the optimal activity, pH 6.2: about 50% of maximal activity. A pH above 7 leads to a complete inhibition of the levansucrase) [Tieking 2005]
Temperature optimum in Fructilactobacillus sanfranciscensis: 35-45 °C [Tieking 2005]
pI in Fructilactobacillus sanfranciscensis: 4.7 (calculated from sequence) [Tieking 2005]
Cloning in Fructilactobacillus sanfranciscensis: expression in Escherichia coli [Tieking 2005]
Names used in Fructilactobacillus sanfranciscensis: m1ft [Tieking 2005]

Protein in Beijerinckia indica subsp. indica: Bind_2021 (B2IF78) [Hill 2019, Jakob 2019]
Natural substrates and products in Beijerinckia indica subsp. indica: sucrose + [beta-D-fructofuranosyl-(2->6)]n alpha-D-glucopyranoside -> D-glucose + [beta-D-fructofuranosyl-(2->6)]n+1 alpha-D-glucopyranoside [Hill 2019, Jakob 2019]
Substrates and products in Beijerinckia indica subsp. indica: the enzyme also hydrolyzes sucrose to D-glucose and D-fructose [Hill 2019]; sucrose + sucrose -> D-glucose + levan [Hill 2019]
KM in Beijerinckia indica subsp. indica: 2-3 mM for sucrose (total activity, at pH 6.0 and 37°C) [Hill 2019]; 21 mM for sucrose (hydrolytic activity, at pH 6.0 and 37°C) [Hill 2019]; 467 mM for sucrose (transfructosylating activity, at pH 6.0 and 37°C) [Hill 2019]
kcat in Beijerinckia indica subsp. indica: 8000 s-1 for sucrose (hydrolytic activity, at pH 6.0 and 37°C) [Hill 2019]; 9000 s-1 for sucrose (transfructosylating activity, at pH 6.0 and 37°C) [Hill 2019]; 12000 s-1 for sucrose (total activity, at pH 6.0 and 37°C) [Hill 2019]
kcat/KM in Beijerinckia indica subsp. indica: 20 mM-1 s-1 for sucrose (transfructosylating activity, at pH 6.0 and 37°C) [Hill 2019]; 382 mM-1 s-1 for sucrose (hydrolytic activity, at pH 6.0 and 37°C) [Hill 2019]; 534 mM-1 s-1 for sucrose (total activity, at pH 6.0 and 37°C) [Hill 2019]
Subunits in Beijerinckia indica subsp. indica: x * 58000, calculated from amino acid sequence [Hill 2019]
Cloning in Beijerinckia indica subsp. indica: expressed in Escherichia coli BL21(DE3) cells [Hill 2019]
Purification in Beijerinckia indica subsp. indica: HisTrap column chromatography [Hill 2019]
Names used in Beijerinckia indica subsp. indica: T2-LS [Jakob 2019]

Protein in Novosphingobium aromaticivorans: Saro_1879 (Q2G754) [Hill 2019]
Natural substrates and products in Novosphingobium aromaticivorans: sucrose + [beta-D-fructofuranosyl-(2->6)]n alpha-D-glucopyranoside -> D-glucose + [beta-D-fructofuranosyl-(2->6)]n+1 alpha-D-glucopyranoside [Hill 2019]
Substrates and products in Novosphingobium aromaticivorans: the enzyme also hydrolyzes sucrose to D-glucose and D-fructose [Hill 2019]; sucrose + sucrose -> D-glucose + levan [Hill 2019]
KM in Novosphingobium aromaticivorans: 4 mM for sucrose (hydrolytic activity, at pH 6.0 and 37°C) [Hill 2019]; 8 mM for sucrose (total activity, at pH 6.0 and 37°C) [Hill 2019]; 519 mM for sucrose (transfructosylating activity, at pH 6.0 and 37°C) [Hill 2019]
kcat in Novosphingobium aromaticivorans: 157300 s-1 for sucrose (transfructosylating activity, at pH 6.0 and 37°C) [Hill 2019]; 176000 s-1 for sucrose (hydrolytic activity, at pH 6.0 and 37°C) [Hill 2019]; 317400 s-1 for sucrose (total activity, at pH 6.0 and 37°C) [Hill 2019]
kcat/KM in Novosphingobium aromaticivorans: 303 mM-1 s-1 for sucrose (transfructosylating activity, at pH 6.0 and 37°C) [Hill 2019]; 32461 mM-1 s-1 for sucrose (total activity, at pH 6.0 and 37°C) [Hill 2019]; 40735 mM-1 s-1 for sucrose (hydrolytic activity, at pH 6.0 and 37°C) [Hill 2019]
Subunits in Novosphingobium aromaticivorans: x * 41500, calculated from amino acid sequence [Hill 2019]
Thermal stability in Novosphingobium aromaticivorans: 50 °C (the enzyme has a half-life of 24.3 min at 50°C) [Hill 2019]
Cloning in Novosphingobium aromaticivorans: expressed in Escherichia coli BL21(DE3) cells [Hill 2019]
Purification in Novosphingobium aromaticivorans: HisTrap column chromatography [Hill 2019]

Protein in Vibrio natriegens: A0A1B1EI54 [Hill 2019]
Natural substrates and products in Vibrio natriegens: sucrose + [beta-D-fructofuranosyl-(2->6)]n alpha-D-glucopyranoside -> D-glucose + [beta-D-fructofuranosyl-(2->6)]n+1 alpha-D-glucopyranoside [Hill 2019]
Substrates and products in Vibrio natriegens: the enzyme also hydrolyzes sucrose to D-glucose and D-fructose [Hill 2019]; sucrose + sucrose -> D-glucose + levan [Hill 2019]
KM in Vibrio natriegens: 2 mM for sucrose (hydrolytic activity, at pH 6.0 and 37°C) [Hill 2019]; 3 mM for sucrose (total activity, at pH 6.0 and 37°C) [Hill 2019]; 436 mM for sucrose (transfructosylating activity, at pH 6.0 and 37°C) [Hill 2019]
kcat in Vibrio natriegens: 100000 s-1 for sucrose (transfructosylating activity, at pH 6.0 and 37°C) [Hill 2019]; 200000 s-1 for sucrose (hydrolytic activity, at pH 6.0 and 37°C) [Hill 2019]; 200000 s-1 for sucrose (total activity, at pH 6.0 and 37°C) [Hill 2019]
kcat/KM in Vibrio natriegens: 350 mM-1 s-1 for sucrose (transfructosylating activity, at pH 6.0 and 37°C) [Hill 2019]; 79574 mM-1 s-1 for sucrose (total activity, at pH 6.0 and 37°C) [Hill 2019]; 100555 mM-1 s-1 for sucrose (hydrolytic activity, at pH 6.0 and 37°C) [Hill 2019]
Subunits in Vibrio natriegens: x * 46800, calculated from amino acid sequence [Hill 2019]
Thermal stability in Vibrio natriegens: 50 °C (the enzyme has a half-life of 39.4 min at 50°C) [Hill 2019]
Cloning in Vibrio natriegens: expressed in Escherichia coli BL21(DE3) cells [Hill 2019]
Purification in Vibrio natriegens: HisTrap column chromatography [Hill 2019]

References:
[Hettwer 1995] Hettwer, U.; Gross, M.; Rudolph, K. Purification and characterization of an extracellular levansucrase from Pseudomonas syringae pv. phaseolicola (1995), J. Bacteriol., 177, 2834-2839.
[Bergeron 2001] Bergeron, L.J.; Burne, R.A. Roles of fructosyltransferase and levanase-sucrase of Actinomyces naeslundii in fructan and sucrose metabolism (2001), Infect. Immun., 69, 5395-5402.
[Tieking 2005] Tieking, M.; Ehrmann, M.A.; Vogel, R.F.; Gaenzle, M.G. Molecular and functional characterization of a levansucrase from the sourdough isolate Lactobacillus sanfranciscensis TMW 1.392 (2005), Appl. Microbiol. Biotechnol., 66, 655-663.
[van Hijum 2006] van Hijum, S.A.; Kralj, S.; Ozimek, L.K.; Dijkhuizen, L.; van Geel-Schutten, I.G. Structure-function relationships of glucansucrase and fructansucrase enzymes from lactic acid bacteria (2006), Microbiol. Mol. Biol. Rev., 70, 157-176.
[Waldherr 2008] Waldherr, F.W.; Meissner, D.; Vogel, R.F. Genetic and functional characterization of Lactobacillus panis levansucrase (2008), Arch. Microbiol., 190, 497-505.
[Kang 2007] Kang, H.J.; Kim, J.H.; Chang, W.J.; Kim, E.S.; Koo, Y.M. Heterologous expression and optimized one-step separation of levansucrase via elastin-like polypeptides tagging system (2007), J. Microbiol. Biotechnol., 17, 1751-1757.
[Li 2015b] Li, R.; Zhang, T.; Jiang, B.; Mu, W.; Miao, M. Purification and characterization of an intracellular levansucrase derived from Bacillus methylotrophicus SK 21.002 (2015), Biotechnol. Appl. Biochem., 62, 815-822.
[Wu 2015] Wu, C.; Zhang, T.; Mu, W.; Miao, M.; Jiang, B. Biosynthesis of lactosylfructoside by an intracellular levansucrase from Bacillus methylotrophicus SK 21.002 (2015), Carbohydr. Res., 401, 122-126.
[Wuerges 2015] Wuerges, J.; Caputi, L.; Cianci, M.; Boivin, S.; Meijers, R.; Benini, S. The crystal structure of Erwinia amylovora levansucrase provides a snapshot of the products of sucrose hydrolysis trapped into the active site (2015), J. Struct. Biol., 191, 290-298.
[Visnapuu 2015] Visnapuu, T.; Mardo, K.; Alamaee, T. Levansucrases of a Pseudomonas syringae pathovar as catalysts for the synthesis of potentially prebiotic oligo- and polysaccharides (2015), New Biotechnol., 32, 597-605.
[Hill 2019] Hill, A.; Chen, L.; Mariage, A.; Petit, J.; De Berardinis, V.; Karboune, S. Discovery of new levansucrase enzymes with interesting properties and improved catalytic activity to produce levan and fructooligosaccharides (2019), Catal. Sci. Technol., 9, 2931-2944 .
[Jakob 2019] Jakob, F.; Quintero, Y.; Musacchio, A.; Estrada-de Los Santos, P.; Hernandez, L.; Vogel, R.F. Acetic acid bacteria encode two levansucrase types of different ecological relationship (2019), Environ. Microbiol., 21, 4151-4165 .
[Polsinelli 2019] Polsinelli, I.; Caliandro, R.; Salomone-Stagni, M.; Demitri, N.; Rejzek, M.; Field, R.A.; Benini, S. Comparison of the levansucrase from the epiphyte Erwinia tasmaniensis vs its homologue from the phytopathogen Erwinia amylovora (2019), Int. J. Biol. Macromol., 127, 496-501 .
[Polsinelli 2020] Polsinelli, I.; Caliandro, R.; Demitri, N.; Benini, S. The structure of sucrose-soaked levansucrase crystals from Erwinia tasmaniensis reveals a binding pocket for levanbiose (2020), Int. J. Mol. Sci., 21, 83 .
[de Oliveira 2019] de Oliveira, R.L.; da Silva, M.F.; Converti, A.; Porto, T.S. Biochemical characterization and kinetic/thermodynamic study of Aspergillus tamarii URM4634 beta-fructofuranosidase with transfructosylating activity (2019), Biotechnol. Prog., 35, e2879.